Candidate Homo sapiens genes, from OCR of the figure and alias matching: IL6, RHO, JAK1, SMAD2, SMAD3, STAT3, SPRY1, FOS, SRF, COL3A1

Caption: MiRNAs in cardiac fibrosis pathway. MiRNAs regulate cardiac fibrosis process by targeting the key molecules that mediate transcription of ECM genes and TGFβ signaling. MiRNAs colored in blue indicate anti-fibrosis function, miRNAs colored in purple indicate pro-fibrosis function. Dashed lines indicate translocation of molecules from cytoplasm to nucleus. Ctgf, connective tissue growth factor; Rho-GTP, Rho-GTPase-activating protein; ROCK, Rho associated coiled-coil containing protein kinase; SRF, Serum response factor; Col1a1, Collagen, type 1 α 1; COL1α2, collagen, type 1 α 2; COL3α1, collagen, type 3 α 1; Tgfβ1, transforming growth factor β 1; TgfβR1, transforming growth factor β receptor 1; Smad2/3, SMAD family member 2/3; Snail1, snail family zinc finger 1; IL6, Interleukin 6; IL6R, interleukin 6 receptor; JAK1, Janus kinase 1; STAT3, signal transducer and activator of transcription 3; c-Fos, FBJ murine osteosarcoma viral oncogene homolog; Spry1, sprouty homolog 1. Dash line arrows indicate the relocation of proteins; solid lines arrows indicate signaling cascades.
Paper: Overview of MicroRNAs in Cardiac Hypertrophy, Fibrosis, and Apoptosis. Juan Wang, et al. Int J Mol Sci. 2016 May;17(5):749. PMC4881570, F2
Pathway figure: MiRNAs in cardiac fibrosis pathway
